IPO9 (importin 9)
Homo sapiens, CollecTRI2

Regulator class: candidate transcription cofactor
Content: signed links from curated resources and from text mining of abstracts (ExTRI2); counts in brackets are statements of an increase or a decrease

Repressed targets (2):
- IFNE (interferon epsilon): ExTRI2 (0 up, 2 down); PMID 23851686
- RPS7 (ribosomal protein S7): ExTRI2; PMID 11823430

Targets with no sign in the literature, given a negative sign by the database's default rules (1):
- HIF1A (hypoxia inducible factor 1 subunit alpha): ExTRI2; PMID 23851686
